Reaction: diphosphate (MNXM11) + DNA (MNXM634) = a 2'-deoxyribonucleoside 5'-triphosphate (MNXM96330)
Not balanced or not checked.
Compounds:
- diphosphate (MNXM11; chebi:33019), HO7P2, charge -3, SMILES [H]OP(=O)([O-])OP(=O)([O-])[O-]
- DNA (MNXM634; keggC:C00039), C15H25O13P2*3, charge 0, SMILES [*][C@H]1C[C@H](OP(=O)(O)OC[C@H]2O[C@@H]([*])C[C@@H]2OP(=O)(O)OC[C@H]2O[C@@H]([*])C[C@@H]2O)[C@@H](CO)O1
- a 2'-deoxyribonucleoside 5'-triphosphate (MNXM96330; chebi:61560), C5H8O12P3*, charge -4, SMILES [*][C@H]1C[C@H](O)[C@@H](COP(=O)([O-])OP(=O)([O-])OP(=O)([O-])[O-])O1

The same reaction in each source database:
- ModelSEED: Deoxynucleoside triphosphate = PPi + DNA

Names: Deoxynucleoside triphosphate:DNA deoxynucleotidyltransferase; R00379; DNA nucleotidylexotransferase; RNA-directed DNA polymerase; DNA-directed DNA polymerase
EC numbers: 2.7.7.31 (DNA nucleotidylexotransferase); 2.7.7.49 (RNA-directed DNA polymerase); 2.7.7.7 (DNA-directed DNA polymerase)
Source identifiers: ModelSEED rxn15041
MetaNetX MNXR173099
